Levetiracetam
Homo sapiens, Comparative Toxicogenomics Database, MeSH D000077287

Levetiracetam results in decreased expression of mRNA:
- CYP17A1, CYP19A1, HSD3B2, STAR (PMID 19566492)

Levetiracetam results in decreased activity of protein:
- ABCB1 (PMID 18408562)

Levetiracetam affects the activity of protein:
- PON1 (PMID 28032682)

Effects on cell and tissue processes:
- Levetiracetam affects positive regulation of cell death, in Ovary, Cell Line, Tumor (PMID 22580532)
